RHEA:42296: 1-acyl-sn-glycerol-3-phosphate acyltransferase

Enzyme classification: EC 2.3.1.n4, 1-acyl-sn-glycerol-3-phosphate acyltransferase
Equation: a fatty acyl-[ACP] + a 1-acyl-sn-glycero-3-phosphate = a 1,2-diacyl-sn-glycero-3-phosphate + holo-[ACP]
Participants:
- a fatty acyl-[ACP]: GENERIC:14125; reactive part O-(S-fatty acylpantetheine-4'-phosphoryl)-L-serine residue (CHEBI:138651)
- a 1-acyl-sn-glycero-3-phosphate [1-acyl-sn-glycerol 3-phosphate(2−)]: CHEBI:57970; formula C4H6O7PR, charge -2; SMILES *C(=O)OC[C@@H](O)COP(=O)([O-])[O-]
- a 1,2-diacyl-sn-glycero-3-phosphate [1,2-diacyl-sn-glycerol 3-phosphate(2−)]: CHEBI:58608; formula C5H5O8PR2, charge -2; SMILES [1*]C(=O)OC[C@H](COP(=O)([O-])[O-])OC([2*])=O
- holo-[ACP]: GENERIC:9685; reactive part O-(pantetheine-4'-phosphoryl)-L-serine residue (CHEBI:64479)
Reaction SMILES (left to right): *N[C@@H](COP(=O)([O-])OCC(C)(C)[C@@H](O)C(=O)NCCC(=O)NCCSC(*)=O)C(*)=O.*C(=O)OC[C@@H](O)COP(=O)([O-])[O-]>>[1*]C(=O)OC[C@H](COP(=O)([O-])[O-])OC([2*])=O.*N[C@@H](COP(=O)([O-])OCC(C)(C)[C@@H](O)C(=O)NCCC(=O)NCCS)C(*)=O
Status: approved, chemically balanced.
Cross-references: EcoCyc 1-ACYLGLYCEROL-3-P-ACYLTRANSFER-RXN; MetaCyc 1-ACYLGLYCEROL-3-P-ACYLTRANSFER-RXN; KEGG R09381

Enzymes curated in Swiss-Prot (7 proteins, 7 organisms):
- Arabidopsis thaliana (Mouse-ear cress): LPAT1, 1-acyl-sn-glycerol-3-phosphate acyltransferase LPAT1, chloroplastic (Q8GXU8; physiological direction left-to-right; experimental; PMID:15169931)
- Brassica napus (Rape): BAT2, 1-acyl-sn-glycerol-3-phosphate acyltransferase BAT2, chloroplastic (Q9LLY4; physiological direction left-to-right; experimental; PMID:10398728)
- Rhodobacter capsulatus (strain ATCC BAA-309 / NBRC 16581 / SB1003): olsA, Lyso-ornithine lipid O-acyltransferase (D5AQD5; experimental; PMID:17921310)
- Streptococcus pneumoniae (strain ATCC BAA-255 / R6): plsC, 1-acyl-sn-glycerol-3-phosphate acyltransferase (Q8DNY1; experimental; PMID:16949372)
- Bacillus subtilis (strain 168): plsC, 1-acyl-sn-glycerol-3-phosphate acyltransferase (O07584)
- Caenorhabditis briggsae: mboa-7, Membrane-bound acylglycerophosphatidylinositol O-acyltransferase mboa-7 (A8WXS4)
- Escherichia coli (strain K12): plsC, 1-acyl-sn-glycerol-3-phosphate acyltransferase (P26647)

Literature: PMID:16949372
